# 6-Hydroxyferuloyl-CoA <=> Scopoletin + CoA
KEGG reaction R11550

[Equation]
6-Hydroxyferuloyl-CoA <=> Scopoletin + CoA

[Compounds]
- CoA (C00010, C21H36N7O16P3S)
- Scopoletin (C01752, C10H8O4)
- 6-Hydroxyferuloyl-CoA (C21459, C31H44N7O20P3S)

[Substrate-product pairs]
- Scopoletin / 6-Hydroxyferuloyl-CoA (RC03468)

[Pathways]
- Biosynthesis of various plant secondary metabolites (map00999)
- Biosynthesis of secondary metabolites (map01110)

[Comment]
- spontaneous

[Cross-references]
- RHEA: 57863
